Shisonin (cpd08879) in ModelSEED biochemistry

formula C36H36O18, charge 0, mass 755.0; SMILES O=C(C=Cc1ccc(O)cc1)OC[C@H]1O[C@@H](Oc2cc3c(O[C@@H]4O[C@H](CO)[C@@H](O)[C@H](O)[C@H]4O)cc([O-])cc3[o+]c2-c2ccc(O)c(O)c2)[C@H](O)[C@@H](O)[C@@H]1O; InChIKey YPXWWSJGANMFFQ-AQAMAIGXSA-N

Synonyms: Cyanidin 3-O-(6-O-p-coumaroyl)glucoside-5-O-glucoside

KEGG C12096; MetaCyc CPD-7714

Formed in:
- Cyanin <=> Shisonin (rxn04400, EC 2.3.1.-)
- Cyanidin 3-O-(6-O-p-coumaroyl)glucoside => Shisonin (rxn04402, EC 2.4.1.-)
- 4-Coumaroyl-CoA + Cyanin <=> CoA + Shisonin (rxn07112, EC 2.3.1.-)
- 4-Coumaroyl-CoA + cyanidin-3,5-diglucoside <=> CoA + Shisonin (rxn24662, EC 2.3.1.-)
- cyanidin 3-(p-coumaroyl)-glucoside + UDP-GLUCOSE => UDP + Shisonin (rxn24687, EC 2.4.1.-)
- UDP-glucose + cyanidin 3-(p-coumaroyl)-glucoside => UDP + Shisonin (rxn24688, EC 2.4.1.-)
- UDP-glucose + Cyanidin 3-O-(6-O-p-coumaroyl)glucoside => UDP + H+ + Shisonin (rxn39732)
Consumed in:
- Malonyl-CoA + Shisonin <=> CoA + Malonylshisonin (rxn07700, EC 2.3.1.172)